# Verrucosan-2beta-ol
KEGG compound C22614
Also called: (1S,3aR,5aS,6aR,7aR,8S,8aR,9bR)-1-(Propan=2-yl)tetradecahydrocyclopenta[a]cyclopropa[g]naphthalene-8-ol

Properties
* Formula: C20H34O
* Exact mass: 290.2610
* Mol weight: 290.48

Reactions
* Geranylgeranyl diphosphate + H2O <=> Verrucosan-2beta-ol + Diphosphate (R13101, EC 4.2.3.208)

Cross-references
* PubChem: 497619973
